Periostin: An Emerging Molecule With a Potential Role in Spinal Degenerative Diseases
Periostin: An Emerging Molecule With a Potential Role in Spinal Degenerative Diseases. Daxue Zhu, et al. Front Med (Lausanne). 2021;8:694800. PMC8430223, F2

(A) POSTN induces osteogenic differentiation, migration, and proliferation of MSCs. (1) The receptor erythropoietin-producing hepatocyte B4 (EPHB4) interacts with ephrin B2, thereby inducing POSTN expression, which in turn promotes the expression of p-GSK-3-β (Ser9); this leads to the downregulation of GSK-3-β (Ser9) activity through the Wnt pathway to increase collagen type I, RUNX2, and ALP expression in order to promote the osteogenic differentiation of BMSCs. (2) CTLA4 maintains POSTN expression by regulating the phosphorylation of LDL receptor related protein 6 (LRP6) and activating the Wnt/β-catenin signaling pathway under immune activation conditions to promote RUNX family transcription factor 2 (RUNX2), collagen I, osteocalcin, osterix, and ALP expression, as well as calcium nodule formation in BMSCs. (3) The expression of osteogenic markers in MSCs increases after treatment with soluble POSTN. However, when soluble POSTN is neutralized, these effects are diminished. (4) 17β-estradiol (17β-E2) induces osteogenic differentiation of BMSCs in ovariectomized rats through the POSTN-Wnt/β-catenin pathway to promote osteogenic effects. (B) Periostin and associated diseases [adapted from ()].

Automatic matches of the figure's words to Homo sapiens gene names (unchecked): POSTN, LRP6, EPHB4, CTLA4, RUNX2
